A KEGG module

## Reaction steps
1. Daidzein => (R)-Dihydrodaidzein. Daidzein + NADPH + H+ <=> (R)-Dihydrodaidzein + NADP+ (R13054, EC 1.3.1.-); catalysed by daidzein reductase (dznr, K26069).
2. (R)-Dihydrodaidzein => (S)-Dihydrodaidzein. (R)-Dihydrodaidzein <=> (S)-Dihydrodaidzein (R13055, EC 5.1.-.-); catalysed by dihydrodaizein racemase (ddrc, K26175).
3. (S)-Dihydrodaidzein => (3S,4R)-Tetrahydrodaidzein. (S)-Dihydrodaidzein + NADPH + H+ <=> (3S,4R)-Tetrahydrodaidzein + NADP+ (R13056, EC 1.1.1.-); catalysed by dihydrodaidzein reductase (dhdr, K26070).
4. (3S,4R)-Tetrahydrodaidzein => Equol. (3S,4R)-Tetrahydrodaidzein <=> Equol (R13057); catalysed by tetrahydrodaidzein reductase (thdr, K26071).

## Required orthologs, block by block
1. daidzein reductase (dznr, K26069)
2. dihydrodaizein racemase (ddrc, K26175)
3. dihydrodaidzein reductase (dhdr, K26070)
4. tetrahydrodaidzein reductase (thdr, K26071)

## Logical definition
K26069 K26175 K26070 K26071

This module is Equol biosynthesis, daidzein => equol.
KEGG module M00966
Class: Pathway modules > Biosynthesis of other secondary metabolites > Biosynthesis of phytochemical compounds

## Pathways
* Degradation of flavonoids (map00946)
* Metabolic pathways (map01100)

## References
* Shimada Y et al. Identification of a novel dihydrodaidzein racemase essential for biosynthesis of equol from daidzein in Lactococcus sp. strain 20-92. Appl Environ Microbiol 78:4902-7 (2012) doi:10.1128/AEM.00410-12
